Automatic matches of the figure's words to Homo sapiens gene names (unchecked): CXCL9, AN, PDGFB, EGF, IL4, EGFR, SMAD4, SMAD2, CSF1, ACTA2, MMP2, COL1A1, IGFBP3, IFNG, AGT, CCL21, HGF, RARB, IL10RA, DCR, BAX

Caption: Hepatic fibrosis/hepatic stellate cell activation canonical pathway. Hepatic fibrosis shares similarities with aortic stenosis (AS) such as increased collagen synthesis, apoptosis, inflammation, and cell proliferation. Differentially expressed genes and other genes that are regulated by them as predicted by the Molecule Activity Predictor (MAP) are indicated. See key for explanation of the colors.
Paper: RNA expression profile of calcified bicuspid, tricuspid, and normal human aortic valves by RNA sequencing. Sandra Guauque-Olarte, et al. Physiol Genomics. 2016 Oct 1;48(10):749-761. PMC6195654, F10
Pathway figure: Hepatic fibrosis/hepatic stellate cell activation canonical pathway
